KCS1, 3-ketoacyl-CoA synthase 1 (Arabidopsis thaliana)
======================================================

Lipid-related gene in the LIPID MAPS Proteome Database (LMP009691). Gene ID 839395. UniProt Q9MAM3.

Synonyms: 3-ketoacyl-CoA synthase 1; KCS1; T25K16.11; T25K16_11
Alternate names: 3-ketoacyl-CoA synthase 1
EC Number: 2.3.1.119
Summary: Encodes a condensing enzyme KCS1 (3-ketoacyl-CoA synthase 1) which is involved in the critical fatty acid elongation process in wax biosynthesis.
Catalytic Activity: A very-long-chain acyl-CoA + malonyl-CoA = CoA + a very-long-chain 3-oxoacyl-CoA + CO(2).
Catalytic Activity: Stearoyl-CoA + malonyl-CoA + 2 NAD(P)H = icosanoyl-CoA + CO(2) + CoA + 2 NAD(P)(+) + H(2)O.
Disruption Phenotype: Plants have thinner stems with an altered wax composition, and are more sensitive to dehydration. {ECO:0000269 PubMed:10074711}.
Enzyme Regulation: Inhibited by K3 herbicides such as alachlor, allidochlor, anilofos, cafenstrole, fentrazamide and flufenacet. {ECO:0000269 PubMed:15277688}.
Function: Contributes to cuticular wax and suberin biosynthesis. Involved in both decarbonylation and acyl-reduction wax synthesis pathways. Elongase condensing enzyme mostly active with saturated fatty acids, especially with 16:0, 16:1, 18:0, and 20:0. Mediates the synthesis of VLCFAs from 20 to 26 carbons in length (e.g. C20:1, C20, C22, C24 and C26). {ECO:0000269 PubMed:10074711, ECO:0000269 PubMed:15277688, ECO:0000269 PubMed:16765910}.
Induction: Repressed by herbicides such as flufenacet and benfuresate. {ECO:0000269 PubMed:12916765}.
Pathway: Lipid metabolism; fatty acid biosynthesis.
Similarity: Belongs to the chalcone/stilbene synthases family. {ECO:0000305}.
Similarity: Contains 1 FAE (fatty acid elongase) domain. {ECO:0000305}.
Subcellular Location: Membrane {ECO:0000305}; Multi-pass membrane protein {ECO:0000305}.
Tissue Specificity: Ubiquitous. {ECO:0000269 PubMed:10074711}.
KEGG pathways: Biosynthesis of secondary metabolites; Fatty acid elongation
BioCyc pathways: phosphatidylcholine acyl editing
GO function: fatty acid elongase activity (IDA); icosanoyl-CoA synthase activity (IEA)
GO process: fatty acid biosynthetic process (IEA); response to cold (IEP); response to light stimulus (IEP); wax biosynthetic process (IDA)
GO component: cytosolic ribosome (IDA); endoplasmic reticulum (IDA); integral component of membrane (IEA); membrane (ISS)
Domains: 3-Oxoacyl-[acyl-carrier-protein (ACP)] synthase III C-terminal; FAE1/Type III polyketide synthase-like protein; Thiolase-like; Thiolase-like, subgroup; Very-long-chain 3-ketoacyl-CoA synthase